# 17beta-Hydroxy-6beta-methyl-5alpha-androstan-3-one propionate
KEGG compound C15331
Also called: 4,5alpha-Dihydro-6beta-methyltestosterone propionate

Properties
  Formula: C23H36O3
  Exact mass: 360.2664
  Mol weight: 360.5301

Cross-references
  PubChem: 17396328
  ChEBI: 79833
  NIKKAJI: J2.793.875B
